Organism: Leishmania donovani

Sub-pathway: XMP from IMP
Step 1 of 1: Inosine-5'-monophosphate dehydrogenase, UniProt P21620, EC 1.1.1.205
  IMP + NAD(+) + H2O = XMP + NADH + H(+) [RHEA:11708]
  Cofactors: K(+)
  Regulation: Mycophenolic acid (MPA) is a non-competitive inhibitor that prevents formation of the closed enzyme conformation by binding to the same site as the amobile flap. In contrast, mizoribine monophosphate (MZP) is a competitive inhibitor that induces the closed conformation. MPA is a potent inhibitor of mammalian IMPDHs but a poor inhibitor of the bacterial enzymes. MZP is a more potent inhibitor of bacterial IMPDH. Potently inhibited by MPA. Inhibited by XMP and GMP.
  Location: Glycosome
  Function: Catalyzes the conversion of inosine 5'-phosphate (IMP) to xanthosine 5'-phosphate (XMP), the first committed and rate-limiting step in the de novo synthesis of guanine nucleotides, and therefore plays an important role in the regulation of cell growth.
  Evidence for the pathway: by sequence model

Pathway: XMP biosynthesis via de novo pathway (purine metabolism) in Leishmania donovani.
